ALDH1L2 (Homo sapiens): relations recorded in HumanCyc
Pathway Commons derived these pairs by rule from the database's reactions. Any PMIDs belong to those reactions, and may not test the pair.

ALDH1L2 catalyses a step that precedes the step catalysed by DMGDH [PMID 6180732, 21238436]; FTCD [PMID 12815595, 21238436].